Reaction: 3-hydroxyechinenone,reduced ferredoxin [iron-sulfur] cluster:oxygen 3-oxidoreductase
KEGG reaction R07570

Equation
3-Hydroxyechinenone + 2 Reduced ferredoxin + H+ + Oxygen <=> Adonixanthin + 2 Oxidized ferredoxin + H2O

Compounds
H2O (C00001, H2O)
Oxygen (C00007, O2)
H+ (C00080, H)
Reduced ferredoxin (C00138)
Oxidized ferredoxin (C00139)
3-Hydroxyechinenone (C15966, C40H54O2)
Adonixanthin (C15968, C40H54O3)

Substrate-product pairs
3-Hydroxyechinenone / Adonixanthin (RC00478)

Pathways
Carotenoid biosynthesis (map00906)
Biosynthesis of secondary metabolites (map01110)

Enzymes
beta-carotene 3-hydroxylase (EC 1.14.15.24)

Orthologs
beta-carotene 3-hydroxylase (crtZ, K15746): Arabidopsis BETA-OHASE_1, BETA-OHASE_2
beta-carotene 4-ketolase/3-hydroxylase (CRTS, ASY, K23037)

Comment
beta-carotene hydroxylase(crtZ)
